parvb (ZFIN:ZDB-GENE-030131-4411)
GO-CAM causal activity model. Organism: Danio rerio.

Annotated activities:
- parvb acts causally upstream of or within regulation of heart contraction [mutant phenotype: PMID 16921028]
- parvb acts causally upstream of or within cell-matrix adhesion [mutant phenotype: PMID 18436206]
Other statements:
- parvb (located in Z disc) [direct assay: PMID 16921028]